GMP biosynthesis in Saccharolobus solfataricus (strain ATCC 35092 / DSM 1617 / JCM 11322 / P2) (Sulfolobus solfataricus)

Class: Purine metabolism

Sub-pathway: GMP from XMP (L-Gln route)
Step 1 of 1: GMP synthase [glutamine-hydrolyzing] subunit A, gene guaAA (SSO2451), UniProt Q97VZ9, EC 6.3.5.2
  XMP + L-glutamine + ATP + H2O = GMP + L-glutamate + AMP + diphosphate + 2 H(+) [RHEA:11680]
  Evidence for the pathway: by sequence model
Step 1 of 1: GMP synthase [glutamine-hydrolyzing] subunit B, gene guaAB (SSO3232), UniProt Q97TZ8, EC 6.3.5.2
  XMP + L-glutamine + ATP + H2O = GMP + L-glutamate + AMP + diphosphate + 2 H(+) [RHEA:11680]
